Class: G protein-coupled receptor

Ligands:
tumour necrosis factor shed form [TNF] (agonist; mouse; PMID 40373963)

Target: CELSR2
Family: Adhesion Class GPCRs
Genes: human CELSR2; mouse Celsr2; rat Celsr2